Neoabietadiene
KEGG compound C11880

Properties:
- Formula: C20H32
- Exact mass: 272.2504
- Mol weight: 272.47

Reactions:
- Copalyl diphosphate <=> Neoabietadiene + Diphosphate (R06303, EC 4.2.3.132)
- Neoabietadiene <=> Neoabietinol (R06353, EC 1.14.13.-)

Pathways:
- Diterpenoid biosynthesis (map00904)
- Biosynthesis of secondary metabolites (map01110)

Classification:
- Lipids > PR  Prenol lipids > PR01 Isoprenoids > PR0104 C20 isoprenoids (diterpenes) > PR010405 Abietane diterpenoids
- Phytochemical compounds > Terpenoids > Diterpenoids (C20) > Abietanes

Cross-references:
- CAS: 57119-12-7
- PubChem: 14042
- ChEBI: 29651
- LIPIDMAPS: LMPR0104050003
- J-GLOBAL: J776.732C
